Pathway figure: Schematic models for combinatorial C. elegans and mammalian system studies regarding the role of insulin/IGF-1 signaling, mTOR pathway, and sirtuins
Paper: Combinatorial Approach Using Caenorhabditis elegans and Mammalian Systems for Aging Research. Gee-Yoon Lee, et al. Mol Cells. 2021 Jul 31;44(7):425-432. PMC8334350, F2
Candidate Homo sapiens genes, from OCR of the figure and alias matching: ERCC1, EFL1, MTOR

Caption: (A) DAF-16/forkhead box O (FOXO) is activated by genetic inhibition of EFL-1/E2F1 while being inhibited by mutations in ercc-1/Ercc1. Activated DAF-16/FOXO delays aging by increasing target gene expression. (B) Reduced mechanistic target of rapamycin (mTOR) signaling by genetic inhibition or treatment with rapamycin activates adenosine 5′-monophosphate (AMP)-activated protein kinase (AMPK) via downregulating RSKS-1/S6K1 and upregulates SKN-1/Nrf to induce protective genes, leading to longevity. (C) Kallistatin downregulates miR-34a leading to the activation of SIR-2.1/SIRT1 to delay aging. Increased nicotinamide adenine dinucleotide (NAD+) levels also delay aging through upregulation of SIR-2.1/SIRT1.
